A compound

Properties
* Formula: C15H22O4
* Exact mass: 266.1518
* Mol weight: 266.33

Reactions
* 8beta-Hydroxygermacrene A acid + [Reduced NADPH---hemoprotein reductase] + Oxygen <=> this compound + [Oxidized NADPH---hemoprotein reductase] + H2O (R12267, EC 1.14.14.169)
* this compound <=> Eupatolide + H2O (R12268, EC 1.14.14.169)

This compound is 6alpha,8beta-Dihydroxygermacra-1(10),4,11(13)-trien-12-oate.
KEGG compound C22050

Cross-references
* PubChem: 384585110
